formic acid
Rodentia, Comparative Toxicogenomics Database, MeSH C030544

Interactions in context:
- CAT protein results in increased metabolism of formic acid (PMID 23207165)
